Pathway: AMP biosynthesis via de novo pathway
Organism: Burkholderia mallei (strain ATCC 23344)

Class: Purine metabolism

Sub-pathway: AMP from IMP
Step 1 of 2: Adenylosuccinate synthetase, gene purA (BMA1333), UniProt Q62JX6, EC 6.3.4.4
  IMP + L-aspartate + GTP = N(6)-(1,2-dicarboxyethyl)-AMP + GDP + phosphate + 2 H(+) [RHEA:15753]
  Cofactors: Mg(2+)
  Location: Cytoplasm
  Function: Plays an important role in the de novo pathway of purine nucleotide biosynthesis. Catalyzes the first committed step in the biosynthesis of AMP from IMP.
  Evidence for the pathway: by sequence model
